Regulator: MAPK1 (mitogen-activated protein kinase 1) (part 4 of 5)
Species: Homo sapiens
Database: CollecTRI2
Regulator class: candidate transcription cofactor
Content: signed links from curated resources and from text mining of abstracts (ExTRI2); counts in brackets are statements of an increase or a decrease

Activated targets, continued:
- IL37: ExTRI2 (10 up, 0 down); PMID 32104716, 30918469, 22387269, 26221267, 26770645
- BDP1: ExTRI2; PMID 16541106
- SOX18: ExTRI2; PMID 32616889
- MIR31: ExTRI2 (2 up, 0 down); PMID 28097093
- SLC20A1: ExTRI2; PMID 19232318
- GCA: ExTRI2; PMID 29959857
- IL27: ExTRI2; PMID 35196096, 24434636
- NTRK1: ExTRI2 (2 up, 0 down); PMID 24557415
- FCER1A: ExTRI2 (3 up, 0 down); PMID 15740078, 14706851
- CTH: ExTRI2 (7 up, 1 down); PMID 22133746, 26631093, 23872072, 26047336, 23877364
- MMP7 (matrix metallopeptidase 7): ExTRI2 (30 up, 4 down); PMID 21923160, 19584278, 28821612, 21999204, 28885729, 21814482, 34973082, 26116564 and 12 more
- PDF: ExTRI2; PMID 23815882
- NCAM1: ExTRI2; PMID 12694399, 10349837
- PPARGC1A: ExTRI2 (6 up, 0 down); PMID 27875304, 19016005, 29136581, 34465552, 20399290, 35917205, 25503387
- EIF4EBP1: ExTRI2 (4 up, 1 down); PMID 8633019, 34769253, 36181978, 20609351, 19255143, 20609347, 16983702, 33850273
- MIR221: ExTRI2; PMID 30107296
- S100A14: ExTRI2; PMID 27087370
- PLAT: ExTRI2; PMID 21314733
- SLFN12: ExTRI2; PMID 37215993
- NCEH1: ExTRI2; PMID 26792864
- DCT: ExTRI2 (2 up, 0 down); PMID 21816215, 30408247
- LAIR1: ExTRI2; PMID 15950745
- METAP1D: ExTRI2; PMID 23815882
- GNRH1: ExTRI2 (8 up, 4 down); PMID 23880664, 19635757, 12138087, 36933747, 21052866, 22156655, 12538624, 15976007 and 2 more
- GRIN2B: ExTRI2 (2 up, 0 down); PMID 24055686, 29993042
- ICAM1: ExTRI2 (70 up, 6 down); PMID 30115376, 23098564, 20056088, 20432452, 17467021, 31615122, 15800027, 22226621 and 55 more
- FUS: ExTRI2; PMID 12370306
- LRG1: ExTRI2 (3 up, 0 down); PMID 31602408, 37786278
- SIRPA: ExTRI2; PMID 28641719
- DAPK1: ExTRI2 (4 up, 0 down); PMID 15616583, 22449708, 9223430, 35742817
- TYMS: ExTRI2; PMID 21444628
- SIRT1: ExTRI2 (10 up, 3 down); PMID 28356158, 25311745, 25894374, 26923291, 24894820, 29299128, 27277186, 23673314 and 6 more
- PLA2G4A (phospholipase A2 group IVA): ExTRI2 (37 up, 0 down); PMID 15368358, 10659994, 15907798, 11559711, 16674821, 10777525, 22911431, 10989280 and 23 more
- EWSR1: ExTRI2; PMID 19076070
- PCMT1: ExTRI2 (3 up, 0 down); PMID 19371592, 21841813
- FPR1: ExTRI2; PMID 19707939
- PTGER2: ExTRI2; PMID 20697426
- AP2B1 (adaptor related protein complex 2 subunit beta 1): ExTRI2; PMID 12433834
- CYP11A1: ExTRI2; PMID 20371701, 8885243
- ANGPT2: ExTRI2 (6 up, 0 down); PMID 35884919, 17308086, 17287278, 27686285, 35949323
- TXLNA: ExTRI2; PMID 26527738
- KIDINS220: ExTRI2; PMID 27870151
- FN1: ExTRI2 (46 up, 7 down); PMID 15448709, 19590887, 15698454, 15265761, 16632126, 26760502, 14633511, 23500539 and 39 more
- SORL1: ExTRI2; PMID 20007471
- LEP: ExTRI2 (3 up, 0 down); PMID 20484458, 25583406, 31874199, 16165095, 23963458, 15976138, 32519243
- FGFBP1: ExTRI2 (3 up, 0 down); PMID 11313920, 10753873, 19411256
- PMAIP1 (phorbol-12-myristate-13-acetate-induced protein 1): ExTRI2 (10 up, 1 down); PMID 33918002, 20802529, 25285768, 25365078, 23042098, 26028667
- SLC4A7: ExTRI2; PMID 24088818
- TGFBR1: ExTRI2 (3 up, 0 down); PMID 34657625, 26760502, 36791912, 23544048, 30582654, 31286331
- YTHDF2: ExTRI2 (3 up, 0 down); PMID 33420027, 30875984
- MEF2A: ExTRI2; PMID 37667300, 11536048
- ZFP36L1 (ZFP36 like 1 zinc finger CCCH-type): ExTRI2; PMID 25106868, 22701344
- LRP1: ExTRI2; PMID 22613537
- SHH: ExTRI2 (2 up, 0 down); PMID 22995914, 32825270
- MCUR1: ExTRI2; PMID 36774369
- PXN: ExTRI2 (5 up, 1 down); PMID 16339552, 20011539, 30016365, 22043013, 12837288, 18973190, 22481092, 15494312 and 1 more
- SERPINB5: ExTRI2; PMID 34662721
- STMN1 (stathmin 1): ExTRI2 (2 up, 0 down); PMID 22529300, 37079439, 9712920, 26881937, 19241002
- MMP26: ExTRI2; PMID 25566961
- ETV5: ExTRI2 (7 up, 1 down); PMID 31506068, 30952872, 37398419, 21087211, 31031137, 31320324, 33159233, 28351980
- FASN: ExTRI2 (8 up, 1 down); PMID 25655684, 26043686, 31749886, 23135268, 34634123, 24801752, 28302472
- CD69: ExTRI2 (12 up, 0 down); PMID 17188249, 23285252, 15513966, 10898494, 15522211, 10843677, 15629076, 20430391 and 4 more
- LSP1: ExTRI2; PMID 23446150
- APOL1: ExTRI2 (2 up, 0 down); PMID 36208271, 25482432
- HOXC6 (homeobox C6): ExTRI2 (2 up, 0 down); PMID 33846772, 35547861
- ENPP1: ExTRI2; PMID 24997609
- TINAGL1: ExTRI2; PMID 37336990
- MMP1: ExTRI2 (168 up, 17 down); PMID 21872446, 24352036, 21440529, 16413767, 23285217, 11414687, 22863019, 16453302 and 121 more
- DLG4: ExTRI2 (3 up, 1 down); PMID 24744726, 14741046, 18776894, 32492450
- DUSP1: ExTRI2 (50 up, 8 down); PMID 12948857, 20671228, 24126911, 18403484, 20017901, 28955885, 22294037, 19411256 and 36 more
- PC: ExTRI2; PMID 36205915
- MYH15: ExTRI2; PMID 37817112
- FOXC1: ExTRI2; PMID 25124473
- NUP62: ExTRI2 (4 up, 0 down); PMID 33486901, 35123989, 33674554, 30713663, 36522638, 27191263
- FCRL3: ExTRI2; PMID 36121575
- UBQLN4: ExTRI2; PMID 29807370
- CHD4: ExTRI2; PMID 27805061
- CCR5: ExTRI2 (2 up, 1 down); PMID 18958626, 14757849, 12913253, 23587921
- LRP5 (LDL receptor related protein 5): ExTRI2; PMID 30192012
- HGF: ExTRI2 (9 up, 0 down); PMID 18491380, 17204543, 21292498, 15629451, 27853643, 21946856, 15555922
- ARL4C: ExTRI2 (5 up, 0 down); PMID 34622442, 37141698
- STAR: ExTRI2 (10 up, 2 down); PMID 11410589, 28651331, 19289825, 32585208, 22396488, 36970578, 11278318, 18450961 and 1 more
- TIMP3: ExTRI2 (7 up, 0 down); PMID 15468069, 18559520, 28230313, 23468994
- RPS6KB1: ExTRI2 (13 up, 1 down); PMID 11940578, 16799973, 19255143, 27388240, 22322152, 27174914, 19889638, 10601235 and 7 more
- INHBA: ExTRI2; PMID 28349920
- COL11A2: ExTRI2 (2 up, 0 down); PMID 22129539, 24508476, 37087586
- PDGFRB: ExTRI2 (5 up, 0 down); PMID 20718706, 26569132, 15369766, 15655409, 22731705
- KITLG: ExTRI2 (2 up, 0 down); PMID 19197368, 28580775, 14737112
- CXCL10: ExTRI2 (24 up, 8 down); PMID 11799150, 23964117, 16140757, 37055433, 31759853, 24696007, 19782427, 20652827 and 22 more
- IL13: ExTRI2 (4 up, 0 down); PMID 25976462, 31555361, 20189822
- CCN5: ExTRI2; PMID 16939222
- NR4A2 (nuclear receptor subfamily 4 group A member 2): ExTRI2 (5 up, 0 down); PMID 15106839, 29114475, 19246938, 15910281, 17681692, 26873851
- HSPB2: ExTRI2; PMID 17185631
- TRPV1: ExTRI2; PMID 18509045
- STAT5A: ExTRI2 (3 up, 0 down); PMID 26136513, 36895965, 10586114, 20061405
- ODC1: ExTRI2 (5 up, 0 down); PMID 22442341, 20410304, 12851698, 14769544, 11174068
- GJA1: ExTRI2 (18 up, 8 down); PMID 30897973, 27551466, 17624368, 28752625, 26783339, 21110950, 19117926, 25342173 and 22 more
- SLC2A4: ExTRI2 (2 up, 3 down); PMID 12606502, 18483800, 34203120, 20231899
- TRPV4: ExTRI2; PMID 34499186
- NOX1 (NADPH oxidase 1): ExTRI2 (8 up, 1 down); PMID 18454176, 21059928, 20814013, 20473523
- CD200: ExTRI2; PMID 18008004, 24183830
- MIR1290: ExTRI2; PMID 31173947
- PLEK: ExTRI2; PMID 20615082
- TRIM22: ExTRI2; PMID 23659673
- TAS2R64P (taste 2 receptor member 64, pseudogene): ExTRI2; PMID 22643241
- AR: ExTRI2 (3 up, 2 down); PMID 36261201, 23701950, 21457548, 21871886, 18497066, 16449965, 18079321, 16973750 and 1 more
- POU5F1: ExTRI2 (2 up, 2 down); PMID 22085933, 24075481, 33667549, 34066541, 22474382
- ESR2: ExTRI2 (4 up, 1 down); PMID 26394174, 30428773, 21546410, 15862947
- HBEGF: ExTRI2 (6 up, 0 down); PMID 12676768, 21413023, 23517395, 20130271, 11943653, 12016209
- MAPKAPK3: ExTRI2 (3 up, 0 down); PMID 27694493, 8943323, 16367997, 20227494, 11157753, 15302577
- SLC2A1: ExTRI2 (8 up, 1 down); PMID 17553792, 22107955, 25446258, 22376167, 12661915, 28069827, 37237135, 21846809 and 2 more
- MIR106B: ExTRI2; PMID 28422740
- IL17A: ExTRI2 (6 up, 3 down); PMID 18310510, 17189320, 20061405, 25809484, 30405606, 31128440, 10833473, 22683003 and 3 more
- BGN: ExTRI2 (2 up, 0 down); PMID 20213272
- MYC: ExTRI2 (83 up, 13 down); PMID 27913436, 21628402, 26378042, 29531833, 16596619, 37463244, 19623651, 36844467 and 86 more
- S100A2: ExTRI2; PMID 22747445
- CRIM1: ExTRI2 (2 up, 0 down); PMID 25086356, 30365943
- GGPS1: ExTRI2; PMID 21224049
- VEGFD (vascular endothelial growth factor D): ExTRI2 (4 up, 0 down); PMID 26884842, 33953165, 18941249
- VCAN: ExTRI2 (2 up, 0 down); PMID 20042606, 19269971
- NGF: ExTRI2 (12 up, 0 down); PMID 24557415, 25957627, 17651887, 29872754, 21850672, 26668319, 19942804
- TBXAS1: ExTRI2 (2 up, 0 down); PMID 24115277
- IBSP: ExTRI2; PMID 19580458
- SOX4: ExTRI2; PMID 34753136
- GADD45B: ExTRI2 (3 up, 1 down); PMID 19714865, 28349920, 21286247, 15642734
- PCK1: ExTRI2 (2 up, 0 down); PMID 24358311, 36205915
- ZBTB7B: ExTRI2; PMID 20847520
- HPSE: ExTRI2 (3 up, 0 down); PMID 32132875, 34220326, 28569922
- TCF7L2: ExTRI2; PMID 30557604
- DCBLD2: ExTRI2; PMID 33808696
- CD52: ExTRI2; PMID 25054639
- FLNA: ExTRI2 (2 up, 0 down); PMID 35475568, 24044920
- ACACA (acetyl-CoA carboxylase alpha): ExTRI2; PMID 35054445, 28302472
- VCAM1: ExTRI2 (35 up, 3 down); PMID 26917991, 16288471, 27221006, 35449134, 24370050, 20112284, 31499005, 26759698 and 22 more
- INSR: ExTRI2 (2 up, 0 down); PMID 27526875, 12554784, 31061619, 21841811
- ABL1: ExTRI2; PMID 14757063, 28368422
- CDK5: ExTRI2 (4 up, 0 down); PMID 19075597, 21813649, 15485494, 17117479
- HLA-G: ExTRI2 (2 up, 0 down); PMID 25649687
- PRSS3: ExTRI2; PMID 37395651
- ATF3: ExTRI2 (7 up, 2 down); PMID 14723708, 28468511, 15961508, 25447816, 28572744, 12386811, 23063501, 18249159
- RRM2: ExTRI2; PMID 33509941, 29556274
- EIF2AK3 (eukaryotic translation initiation factor 2 alpha kinase 3): ExTRI2 (4 up, 2 down); PMID 30118499, 30266836, 28968593, 21933022, 14675145, 29873394
- EGFL7: ExTRI2; PMID 28881749, 31155507
- NR5A1 (nuclear receptor subfamily 5 group A member 1): ExTRI2; PMID 30990944, 37393747
- CRTC1: ExTRI2; PMID 27729863
- GCLM: ExTRI2 (6 up, 1 down); PMID 12657749, 22864849, 31887452, 31221142, 33424997
- NEIL3: ExTRI2; PMID 22365498
- RHOB: ExTRI2 (2 up, 0 down); PMID 26915688, 26388235, 19890017
- CD38 (CD38 molecule): ExTRI2 (4 up, 0 down); PMID 17322278, 20693316
- BRF1: ExTRI2 (2 up, 0 down); PMID 16541106, 17938580
- FGF7: ExTRI2; PMID 38159248
- CHRFAM7A: ExTRI2; PMID 16846598
- PRL: ExTRI2 (2 up, 0 down); PMID 28270036, 18252950
- CEBPE: ExTRI2; PMID 27101150
- ITGAM: ExTRI2 (6 up, 0 down); PMID 19164129, 11099490, 24357020, 25481858, 18174366, 20615082, 21081108, 11641250
- TLR2: ExTRI2 (5 up, 0 down); PMID 11972630, 26982743, 15670752, 17634514, 31845052, 22684779, 16771851
- CREB1: ExTRI2 (38 up, 3 down); PMID 18837011, 27864646, 16164634, 10349832, 35892714, 11682632, 19136032, 15709700 and 42 more
- MYLK: ExTRI2 (17 up, 2 down); PMID 27564600, 15962288, 18435720, 37723567, 24116218, 32850751, 24722483, 14500714 and 5 more
- SULT1A1: GOA
- CXCL1: ExTRI2 (5 up, 1 down); PMID 35074346, 20096665, 30073566, 23872552, 33979551, 25315214, 35798096, 33707603
- CASP9: ExTRI2 (3 up, 2 down); PMID 34910443, 20453870, 22560879, 28277616, 21219631, 17934787
- HMGXB4 (HMG-box containing 4): ExTRI2; PMID 37108449
- DOCK10: ExTRI2; PMID 30728292
- PTMA: ExTRI2 (2 up, 0 down); PMID 25451688
- CD55: ExTRI2 (2 up, 0 down); PMID 16079188, 31027358
- UGT1A1: ExTRI2; PMID 32323779
- DDC: ExTRI2; PMID 21187384
- MAPKAPK5: ExTRI2; PMID 9480836, 20227494
- CD80: ExTRI2 (2 up, 0 down); PMID 28235615, 34786544, 28461772
- IL17D: ExTRI2 (2 up, 0 down); PMID 36736221
- NDRG1: ExTRI2 (3 up, 1 down); PMID 28181403, 34662721, 29738439, 28292472, 28350132
- CDCA5: ExTRI2; PMID 34330897
- BGLAP: ExTRI2 (16 up, 3 down); PMID 14596931, 33656806, 14602722, 11854297, 15525679, 17522049, 29498687, 25714841 and 13 more
- GOLM1: ExTRI2; PMID 28394926
- TYRO3: ExTRI2; PMID 28438610
- IFNG: ExTRI2 (26 up, 5 down); PMID 19135025, 33760166, 9862693, 17521731, 30878818, 9763606, 17179947, 30481581 and 22 more
- NTF4: ExTRI2; PMID 16081678

Repressed targets (498):
- ABCA1 (ATP binding cassette subfamily A member 1): ExTRI2 (4 up, 9 down); PMID 26718613, 23239052, 28363746, 26792864, 28526436, 25223800, 30639475, 34445501 and 2 more
- ABCA8: ExTRI2; PMID 32430024
- ABCC2: ExTRI2 (1 up, 1 down); PMID 15896333, 26295158, 26394120, 27394416
- ACE: ExTRI2; PMID 18403595
- ACE2: ExTRI2 (3 up, 3 down); PMID 35625919, 20347904, 18403595, 18849338
- ACKR2: ExTRI2 (0 up, 2 down); PMID 24844911, 25964861
- ACKR3: ExTRI2 (1 up, 1 down); PMID 23599431, 25051350
- ACO1: ExTRI2; PMID 25239763
- ACOX1: ExTRI2 (1 up, 1 down); PMID 35904817, 17571209
- ACOX2: ExTRI2; PMID 36552746
- ACP5: ExTRI2; PMID 23169443, 20346376
- ACSL4 (acyl-CoA synthetase long chain family member 4): ExTRI2; PMID 38041016
- ACTG1: ExTRI2; PMID 34767732
- ADA: ExTRI2; PMID 30569130
- ADAM9: ExTRI2 (0 up, 2 down); PMID 31438640, 30465574
- ADORA2A: ExTRI2 (1 up, 1 down); PMID 29467931, 28743501
- AGR2: ExTRI2; PMID 28810836
- AGRP: ExTRI2 (1 up, 3 down); PMID 19059445, 19524132, 38145289, 32575098
- AGT: ExTRI2 (2 up, 1 down); PMID 34054582, 19765632
- AHR: ExTRI2; PMID 33753181, 15572374
- AKR1B10: ExTRI2 (1 up, 2 down); PMID 25463304, 34035231
- ALDH3A1: ExTRI2; PMID 26897742
- ANXA3: ExTRI2; PMID 30998268
- APOA1: ExTRI2 (1 up, 4 down); PMID 20102334, 16475830, 31234767
- APOB: ExTRI2 (0 up, 3 down); PMID 15919788, 18587069, 17214991, 17038630
- AQP1: ExTRI2 (8 up, 10 down); PMID 25527444, 31619255, 31632551, 33911740, 34117704, 19424603, 20588253, 21647617 and 2 more
- ARNT (aryl hydrocarbon receptor nuclear translocator): ExTRI2; PMID 24726500, 15272135
- ASCL2: ExTRI2; PMID 37001284
- ATG12: ExTRI2 (1 up, 1 down); PMID 34439521, 28933585
- ATP2B4: ExTRI2; PMID 28596940
- AURKA: ExTRI2 (2 up, 1 down); PMID 24189697, 16532023, 28188776
- AURKB (aurora kinase B): ExTRI2 (1 up, 1 down); PMID 22767597, 16532023, 23416158
- AWAT1: ExTRI2; PMID 28366540
- AXIN1: ExTRI2; PMID 22895053
- BACH2: ExTRI2 (1 up, 3 down); PMID 29129929, 22634617
- BAK1: ExTRI2 (1 up, 1 down); PMID 27346674, 22277029
- BBC3: ExTRI2 (8 up, 8 down); PMID 18367875, 30190455, 25555870, 19241161, 16595125, 26194454, 24763611, 22946656 and 4 more
- BCL2L11: ExTRI2 (7 up, 55 down); PMID 21762482, 23152053, 18508762, 24327733, 17151701, 21415216, 31931009, 16301744 and 56 more
- BCL6: ExTRI2; PMID 36377663, 20348231, 34644536
- BIRC2: ExTRI2 (1 up, 1 down); PMID 29962003, 17524392
- BMAL1: ExTRI2 (2 up, 2 down); PMID 31958455, 34681844, 33041790, 36048349
- BMF: ExTRI2 (0 up, 2 down); PMID 17360431, 22258404, 19773433
- BRCA1: ExTRI2; PMID 22915752
- BRD4: ExTRI2; PMID 30135075
- BRIX1: ExTRI2 (0 up, 2 down); PMID 33652650
- BTF3: ExTRI2 (1 up, 2 down); PMID 27748804
- BTG2: ExTRI2 (3 up, 3 down); PMID 25721086, 29441724, 15788397, 34217312, 32792645
- BTRC (beta-transducin repeat containing E3 ubiquitin protein ligase): ExTRI2; PMID 34963561
- C1GALT1: ExTRI2; PMID 35207462
- C1GALT1C1: ExTRI2; PMID 23918927
- CABIN1: ExTRI2; PMID 23939952
- CACNB3: ExTRI2 (0 up, 2 down); PMID 17292354, 21040760
- CALM3: ExTRI2; PMID 16242916
- CALML5: ExTRI2; PMID 33997976
- CAMK2D (calcium/calmodulin dependent protein kinase II delta): ExTRI2; PMID 34626661
- CAMK2N1: ExTRI2; PMID 36755811
- CASP3: ExTRI2 (16 up, 17 down); PMID 33280472, 12138095, 21833842, 26919896, 15371330, 14720522, 25170541, 17135301 and 26 more
- CASP4: ExTRI2; PMID 18245485
- CASZ1 (castor zinc finger 1): ExTRI2; PMID 29506567
- CAV1: ExTRI2 (4 up, 6 down); PMID 31619255, 20368353, 23339737, 29340103, 12787066, 19288272, 26086332, 29163047 and 3 more
- CBL: ExTRI2; PMID 21837364, 23586039, 16636681
- CBLB: ExTRI2; PMID 21837364, 23586039
- CBR1: ExTRI2 (1 up, 2 down); PMID 32621953, 23954207, 19638428
- CCL1: ExTRI2 (1 up, 1 down); PMID 18981157, 25315214
- CCN3: ExTRI2; PMID 21618206
- CCNL2: ExTRI2 (1 up, 1 down); PMID 17179947, 35721186
- CD163: ExTRI2 (0 up, 2 down); PMID 32433749
- CD1A (CD1a molecule): ExTRI2; PMID 15810889
- CD24: ExTRI2; PMID 24632612, 28791489
- CD2AP: ExTRI2; PMID 29987888
- CD47: ExTRI2 (3 up, 1 down); PMID 29050218
- CD70: ExTRI2 (0 up, 5 down); PMID 18523434, 19843577, 15188362, 22142890, 15879118
- CDC25B: ExTRI2; PMID 27644244
- CDC25C: ExTRI2 (1 up, 2 down); PMID 31734829, 34390769, 12514295, 26010611, 21287681, 32518522, 18571148
- CDH1: ExTRI2 (17 up, 61 down); PMID 29393450, 26269426, 27369075, 15620715, 25871391, 20061081, 29170133, 25728771 and 63 more
- CDK5RAP3: ExTRI2; PMID 32606358
- CDKN1B: ExTRI2 (14 up, 13 down); PMID 15930121, 20181064, 24479887, 15735667, 16847309, 17314399, 16075224, 22723706 and 22 more
- CDKN3: ExTRI2; PMID 10693934
- CDO1: ExTRI2; PMID 24553827
- CENPA: ExTRI2; PMID 16532023
- CES1: ExTRI2 (1 up, 1 down); PMID 26750665, 31982132
- CES2: ExTRI2; PMID 26750665
- CFTR: ExTRI2 (0 up, 7 down); PMID 29928919, 16051699, 16121039, 35412656, 25239597
- CHEK1: ExTRI2 (2 up, 1 down); PMID 25769181, 26675349
- CHL1: ExTRI2 (0 up, 2 down); PMID 32184019, 7207904
- CHRNA7: ExTRI2 (1 up, 1 down); PMID 35397284, 32502508
- CIAPIN1: ExTRI2; PMID 34386429
- CIC: ExTRI2; PMID 31913744, 27601662
- CIDEC (cell death inducing DFFA like effector c): ExTRI2 (0 up, 4 down); PMID 27062372, 30400015, 30325658
- CIITA: ExTRI2 (0 up, 3 down); PMID 16785500, 17304627, 18349319
- CLDN3: ExTRI2 (1 up, 1 down); PMID 33439776, 22544349, 28160565
- CLDN4: ExTRI2 (1 up, 3 down); PMID 20861219, 20824291, 19285010, 25948584, 22544349
- CLDN5: ExTRI2; PMID 26784014
- CLOCK (clock circadian regulator): ExTRI2; PMID 37874505, 34681844, 35723328
- CMKLR1: ExTRI2 (1 up, 1 down); PMID 36624417
- COL17A1: ExTRI2; PMID 28351660
- COX4I1: ExTRI2 (1 up, 1 down); PMID 24107539
- CPT1A (carnitine palmitoyltransferase 1A): ExTRI2 (1 up, 1 down); PMID 35320977, 37416765
- CR2: ExTRI2; PMID 28993690
- CRMP1: ExTRI2; PMID 31354091
- CRYAB (crystallin alpha B): ExTRI2 (1 up, 2 down); PMID 25684139
- CSTA (cystatin A): ExTRI2 (0 up, 5 down); PMID 12682854, 11451947
- CTNND1: ExTRI2; PMID 28818340
- CTSB: ExTRI2 (1 up, 1 down); PMID 24103565, 17952127, 25375375
- CTSC: ExTRI2 (1 up, 1 down); PMID 30596522, 32331211
- CTSK: ExTRI2; PMID 20346376
- CTSL (cathepsin L): ExTRI2 (3 up, 3 down); PMID 11483509, 20524145, 8666891, 18362148
- CTSS: ExTRI2 (0 up, 5 down); PMID 29707130, 31438640, 25375375, 18362148, 28981104
- CX3CR1: ExTRI2; PMID 24788416, 36056079
- CXADR: ExTRI2 (2 up, 4 down); PMID 28587412, 20406097, 12727824
- CXCL14: ExTRI2 (0 up, 2 down); PMID 23762619, 31734321, 27399917, 20815772
- CYP17A1: ExTRI2 (1 up, 2 down); PMID 29757997, 26526982, 17138841, 22396488
- CYP27B1: ExTRI2; PMID 24019880
- CYP2J2 (cytochrome P450 family 2 subfamily J member 2): ExTRI2; PMID 20180943
- CYP7A1: ExTRI2 (2 up, 11 down); PMID 22467244, 21097822, 29890224, 30709899, 17924446, 35163722, 30156739, 19085950 and 1 more
- CYP8B1: ExTRI2 (0 up, 2 down); PMID 22467244
- DAB2IP: ExTRI2; PMID 35063646
- DAG1: ExTRI2; PMID 31348910
- DBH: ExTRI2 (1 up, 3 down); PMID 12609984
- DCK: ExTRI2; PMID 15183121
- DCTN6: ExTRI2 (11 up, 12 down); PMID 27452523, 23393547, 16757206, 16899133, 17244678, 11031257, 31819047, 22843228 and 18 more
- DEFB1: ExTRI2 (0 up, 2 down); PMID 30575780
- DEPTOR: ExTRI2 (0 up, 2 down); PMID 24458360
- DGAT2: ExTRI2 (1 up, 2 down); PMID 25745068, 23038002
- DICER1: ExTRI2 (1 up, 1 down); PMID 33184874, 34695450, 27123367
- DLL3 (delta like canonical Notch ligand 3): ExTRI2; PMID 23533157
- DMBT1: ExTRI2 (1 up, 1 down); PMID 15760920
- DMKN: ExTRI2 (0 up, 2 down); PMID 22735594
- DNAH8: ExTRI2 (2 up, 2 down); PMID 28197966, 35946054, 31502430, 17490600
- DOK1: ExTRI2; PMID 36782047
- DPP4 (dipeptidyl peptidase 4): ExTRI2 (1 up, 1 down); PMID 27042827, 24768141
- DRD1: ExTRI2 (1 up, 1 down); PMID 21527662
- DUSP7: ExTRI2 (0 up, 2 down); PMID 37962020, 29041978
- DUSP8: ExTRI2; PMID 31776277
- DUSP9: ExTRI2 (1 up, 2 down); PMID 9596579, 33072575, 22305567
- DUX4: ExTRI2 (0 up, 2 down); PMID 32788348
- DYRK1B (dual specificity tyrosine phosphorylation regulated kinase 1B): ExTRI2 (1 up, 3 down); PMID 26346493, 12902328, 10910078, 23311607, 25061503
- E2F1: ExTRI2 (1 up, 1 down); PMID 14553833, 25639353
- E2F4: ExTRI2; PMID 22214150
- EEF2: ExTRI2 (1 up, 1 down); PMID 16858730, 20837011, 11500364
- EEF2K: ExTRI2 (2 up, 1 down); PMID 25698741, 25182533
- EFNA5: ExTRI2; PMID 19359154
- ELF3: ExTRI2 (0 up, 2 down); PMID 28247944
- ELN (elastin): ExTRI2 (3 up, 4 down); PMID 11889128, 22796164, 37076760, 19709383, 18441095, 24561579, 23160093
- EPCAM (epithelial cell adhesion molecule): ExTRI2 (0 up, 4 down); PMID 28192403, 34209658, 29917164
- EPHA4 (EPH receptor A4): ExTRI2; PMID 27338098
- EPS8: ExTRI2; PMID 26163656
- ERBB3 (erb-b2 receptor tyrosine kinase 3): ExTRI2 (2 up, 2 down); PMID 32381551, 23365119, 37473892, 29434871
- ERF: ExTRI2 (1 up, 4 down); PMID 36801820, 17699159, 17502352, 20978205, 35258130
- FAM215A: ExTRI2; PMID 21380726
- FAS: ExTRI2 (6 up, 14 down); PMID 19180563, 12389631, 22615491, 14647422, 19009558, 16527894, 18710416, 16164824 and 9 more
- FBXO32: ExTRI2 (1 up, 1 down); PMID 21048967, 15746179
- FBXW7: ExTRI2 (0 up, 2 down); PMID 33271455, 26983463
- FEN1: ExTRI2 (2 up, 3 down); PMID 30712236, 37326412, 29541412
- FGG (fibrinogen gamma chain): ExTRI2; PMID 37817112
- FLG: ExTRI2 (0 up, 6 down); PMID 28990053, 26026341, 26867960, 35408826, 33777162, 27313009
- FLI1: ExTRI2 (1 up, 1 down); PMID 24681962, 26336156
- FNDC5: ExTRI2 (1 up, 1 down); PMID 25869623, 30759249
- FOXD3: ExTRI2 (0 up, 2 down); PMID 21478267, 29295999, 30377664, 37151068
- FOXL2 (forkhead box L2): ExTRI2; PMID 37532283
- FOXN1: ExTRI2; PMID 23566955
- FOXO3: ExTRI2 (3 up, 10 down); PMID 18204439, 27699813, 38168566, 22451302, 21793107, 20671123, 32268164, 32767913 and 7 more
- FOXP3: ExTRI2 (3 up, 7 down); PMID 28867437, 18292494, 22013130, 21469110, 31335760, 22322859, 23620016, 26544592 and 1 more
- FXR1: ExTRI2; PMID 26240334
- G6PC1: ExTRI2 (1 up, 1 down); PMID 23732116, 36205915
- GAPDH: ExTRI2; PMID 22964641
- GAS6: ExTRI2 (2 up, 1 down); PMID 32298237, 23274063, 20033237
- GATA3: ExTRI2; PMID 27833268, 30049704
- GATA6: ExTRI2; PMID 25127677
- GDF5: ExTRI2; PMID 19818765
- GFER: ExTRI2; PMID 29497174
- GH1: ExTRI2; PMID 30325658
- GHRL: ExTRI2 (0 up, 4 down); PMID 28067437, 18957841
- GJA3 (gap junction protein alpha 3): ExTRI2 (1 up, 1 down); PMID 32161481
- GKN1: ExTRI2 (0 up, 2 down); PMID 31657090
- GORASP1: ExTRI2; PMID 19704864, 31770410, 31336000, 18762583
- GOT2: ExTRI2; PMID 19438323
- GPNMB: ExTRI2; PMID 26077887
- GSK3A: ExTRI2 (0 up, 2 down); PMID 22328534
- GSK3B: ExTRI2 (1 up, 11 down); PMID 23941783, 16150462, 22983902, 20144848, 26996066, 27802437, 30321617, 24174660 and 5 more
- GSS: ExTRI2 (1 up, 1 down); PMID 38148554, 20128681
- GUCY1A1: ExTRI2 (0 up, 2 down); PMID 30260287
- GYPA: ExTRI2; PMID 12696592, 28994199
- HAMP: ExTRI2 (1 up, 1 down); PMID 19454495, 22278715
- HAND2: ExTRI2 (1 up, 1 down); PMID 35897069, 35870943
- HBG1: ExTRI2 (1 up, 1 down); PMID 16171557
- HDAC6: ExTRI2 (1 up, 3 down); PMID 27534532, 25746105, 24023871, 24089523
- HMGA1: ExTRI2 (3 up, 2 down); PMID 15064752, 28393241, 32477928, 33014857
- HMGCR: ExTRI2; PMID 26208883
- HNF1A: ExTRI2; PMID 33263949
- HNF4A: ExTRI2 (2 up, 8 down); PMID 26656210, 31351930, 25242412, 32023898, 33263949, 7540136
- HNRNPH1: ExTRI2; PMID 28844715
- HNRNPK: ExTRI2 (3 up, 1 down); PMID 19880579, 28335083
- HOTAIR (HOX transcript antisense RNA): ExTRI2 (1 up, 1 down); PMID 26117268
- HPGD: ExTRI2; PMID 19501039
- HSD11B2 (hydroxysteroid 11-beta dehydrogenase 2): ExTRI2; PMID 25229504, 11696370
- HSF1: ExTRI2 (0 up, 3 down); PMID 12917326, 10747973, 11463862
- HSP90AA1: ExTRI2 (1 up, 1 down); PMID 12903443, 36343453
- HTR2A: ExTRI2 (0 up, 2 down); PMID 21527662
- IDO1: ExTRI2; PMID 23430108
- IFNB1: ExTRI2 (3 up, 8 down); PMID 34591979, 20501842, 21217011, 22427889, 21255093, 18258184, 15626475, 19667062 and 2 more
- IGF1R: ExTRI2 (1 up, 1 down); PMID 27347133, 30300116, 29217770
- IGF2R: ExTRI2 (3 up, 1 down); PMID 28383811
- IGFBP5: ExTRI2 (1 up, 3 down); PMID 17641284, 26557016, 31290273, 35378512
- IGHMBP2: ExTRI2; PMID 35992082
- IGKV2D-26 (immunoglobulin kappa variable 2D-26): ExTRI2 (1 up, 1 down); PMID 15677767
- IL12B: ExTRI2 (14 up, 22 down); PMID 21730055, 16394015, 10586030, 22131231, 15972486, 28641719, 12828555, 22967725 and 21 more
- IL17F: ExTRI2 (0 up, 2 down); PMID 20061405, 25809484
- IL1R1: ExTRI2; PMID 24732356
- IL1R2: ExTRI2; PMID 26116359
- IL21: ExTRI2; PMID 20061405
- IL22: ExTRI2 (1 up, 2 down); PMID 27409807, 25809484, 20061405, 34107271
- IL23R: ExTRI2 (0 up, 2 down); PMID 25809484, 20061405
- IL3: ExTRI2 (1 up, 1 down); PMID 9533450
- IL5: ExTRI2 (1 up, 1 down); PMID 19135025, 15307176
- INPP4B: ExTRI2 (2 up, 1 down); PMID 22895072, 29343273
